# GH1-GHR-IGF1R-JAK2 complex

Organism: Homo sapiens
Source: CORUM
Cell line: LNCaP prostate cancer cells
Purification: coimmunoprecipitation; split luciferase complementation
Reference: PMID 25211187

Growth hormone (GH) treatment of human LNCaP cells results in the coimmunoprecipitation of IGF-1R with GHR and JAK2. GH promoted JAK2 and GHR tyrosine phosphorylation and STAT5 activation in LNCaP cells (PMID: 25211187). The growth hormone receptor GHR is post-translationally cleaved to produce soluble growth hormone-binding protein GHBP. The protein in this complex is GHR. IGF1R is post-translationally cleaved into an alpha and a beta chain, the insulin-like growth factor receptor is a tetramer of two alpha and two beta chains.

Subunits (4):
- IGF1R (insulin like growth factor 1 receptor): Insulin-like growth factor 1 receptor; 2 copies
- GH1 (growth hormone 1): Somatotropin
- JAK2 (Janus kinase 2): Tyrosine-protein kinase JAK2
- GHR (growth hormone receptor): Growth hormone receptor

Functions: cell surface receptor signaling pathway via JAK-STAT; cytokine-mediated signaling pathway; growth hormone receptor signaling pathway
